UACA: pathway-derived functional interactions
Reactome functional interaction network. Organism: Homo sapiens.

UACA is functionally linked, without direction, to [same complex, shared input] APAF1, CASP9, CYCS.